(11Z)-hexadecenoyl-CoA (cpd33156) in ModelSEED biochemistry

formula C37H60N7O17P3S, charge -4, mass 999.899; SMILES CCCC/C=C\CCCCCCCCCC(=O)SCCNC(=O)CCNC(=O)[C@H](O)C(C)(C)COP(=O)([O-])OP(=O)([O-])OC[C@H]1O[C@@H](n2cnc3c(N)ncnc32)[C@H](O)[C@@H]1OP(=O)([O-])[O-]; InChIKey LFNOUYUFXGXNNP-UBPKJMQESA-J

Synonyms: (11Z)-hexadec-11-enoyl-coenzyme A(4-); (11Z)-hexadecenoyl-CoA(4-); (11Z)-hexadecenoyl-coenzyme A(4-); (Z)-hexadec-11-enyl-CoA

MetaCyc CPD-16001; ChEBI 86120

Formed in:
- O2 + 2 H+ + Palmitoyl-CoA + 2 FERROCYTOCHROME-B5 <=> 2 H2O + 2 FERRICYTOCHROME-B5 + (11Z)-hexadecenoyl-CoA (rxn42762)
Consumed in:
- O2 + Donor-H2 + (11Z)-hexadecenoyl-CoA <=> 2 H2O + Acceptor + (10E,12Z)-10,12-hexadecadienoyl-CoA (rxn40966, EC 1.14.19.15)
- ETF-Oxidized + (11Z)-hexadecenoyl-CoA <=> ETF-Reduced + (2E,11Z)-hexadec-2,11-dienoyl-CoA (rxn42873)
- O2 + 2 H+ + Donor-H2 + (11Z)-hexadecenoyl-CoA <=> 2 H2O + Sulfur-Acceptors + (10E,12Z)-hexadecadienoyl-CoA (rxn52286)